Reaction: 4alpha-methyl-5alpha-cholesta-8,14,24-trien-3beta-ol + H(+) + NADPH = 4alpha-methylzymosterol + NADP(+)
Mass and charge balanced.
Compounds:
- 4alpha-methyl-5alpha-cholesta-8,14,24-trien-3beta-ol (MNXM10265; metacycM:CPD-12853), C28H44O, charge 0, SMILES CC(C)=CCC[C@@H](C)[C@H]1CC=C2C3=C(CC[C@@]21C)[C@@]1(C)CC[C@H](O)[C@@H](C)[C@@H]1CC3
- H(+) (MNXM1; mnx:PROTON), H, charge 1, SMILES [H+]
- NADPH (MNXM738702; chebi:57783), C21H26N7O17P3, charge -4, SMILES NC(=O)C1=CN([C@@H]2O[C@H](COP(=O)([O-])OP(=O)([O-])OC[C@H]3O[C@@H](N4C=NC5=C4N=CN=C5N)[C@H](OP(=O)([O-])[O-])[C@@H]3O)[C@@H](O)[C@H]2O)C=CC1
- 4alpha-methylzymosterol (MNXM1104216; chebi:1949), C28H46O, charge 0, SMILES CC(C)=CCC[C@@H](C)[C@H]1CC[C@H]2C3=C(CC[C@]12C)[C@@]1(C)CC[C@H](O)[C@@H](C)[C@@H]1CC3
- NADP(+) (MNXM5; chebi:58349), C21H25N7O17P3, charge -3, SMILES NC(=O)C1=CC=C[N+]([C@@H]2O[C@H](COP(=O)([O-])OP(=O)([O-])OC[C@H]3O[C@@H](N4C=NC5=C4N=CN=C5N)[C@H](OP(=O)([O-])[O-])[C@@H]3O)[C@@H](O)[C@H]2O)=C1

The same reaction in each source database:
- MetaCyc: 4alpha-methyl-zymosterol + NADP+ <= 4alpha-methyl-5alpha-cholesta-8,14,24-trien-3beta-ol + NADPH + H+
- ModelSEED: NADP + 4-methylzymosterol = NADPH + H+ + 4alpha-methyl-5alpha-cholesta-8,14,24-trien-3beta-ol

Names: sterol,NADPH:oxygen oxidoreductase (14-methyl cleaving); Delta(14)-sterol reductase
EC numbers: 1.3.1.70 (Delta(14)-sterol reductase)
Source identifiers: MetaCyc RXN-11878, ModelSEED rxn44330
MetaNetX MNXR117207
